Reaction: dexmethylphenidate (MNXM127903) + H2O (WATER) = ritalinic acid (MNXM130329) + methanol (MNXM729799)
Mass and charge balanced.
Compounds:
- dexmethylphenidate (MNXM127903; chebi:51860), C14H19NO2, charge 0, SMILES COC(=O)[C@H](C1=CC=CC=C1)[C@H]1CCCCN1
- H2O (WATER; mnx:WATER), H2O, charge 0, SMILES [H]O[H]
- ritalinic acid (MNXM130329; chebi:83481), C13H17NO2, charge 0, SMILES O=C(O)C(C1=CC=CC=C1)C1CCCCN1
- methanol (MNXM729799; chebi:17790), CH4O, charge 0, SMILES [H]OC([H])([H])[H]

The same reaction in each source database:
- SABIO-RK: H2O + D-Methylphenidate = Methanol + Ritalinic acid

Names: carboxylesterase
EC numbers: 3.1.1.1 (carboxylesterase)
Source identifiers: SABIO-RK 12040
MetaNetX MNXR131028
